E2F2 (E2F transcription factor 2)
Signalling relations curated in SPIKE. Organism: Homo sapiens.

Member of: E2F transcriptional activators (family); E2F1-3 (family); E2Fs/E2Fs inhibitors (family); Rb:E2F2:DP-1 (complex)
Upstream: E2F1 activates (+) E2F2 by transcription regulation. CDTYPE:UNKNOWN_TRANSITION
CELLDESIGNER_TYPE: TRANSCRIPTIONGenerated from Curie catalysis cre940 and reaction (re940) [Calzone 2008, PMID 18319725]
Upstream: MIR20A inhibits (-) E2F2 by mrna stability [Sylvestre 2007, PMID 17135249]
Upstream: RB1 inhibits (-) E2F2 by physical interaction [P?tzer 2007, PMID 17488475]
Downstream: E2F2 activates (+) CDT1 by transcription regulation. Generated from Curie catalysis cre1026 and reaction () [Calzone 2008, PMID 18319725]
Downstream: E2F2 activates (+) CDKN2C by transcription regulation. Generated from Curie catalysis cre1025 and reaction () [Calzone 2008, PMID 18319725]
Downstream: E2F2 activates (+) CDC6 by transcription regulation. Generated from Curie catalysis cre1024 and reaction () [Calzone 2008, PMID 18319725]
Downstream: E2F2 activates (+) CDK1 by transcription regulation. Generated from Curie catalysis cre1023 and reaction () [Zhu 2004, PMID 15510213] [Calzone 2008, PMID 18319725]
Downstream: E2F2 activates (+) CCND3 by transcription regulation. Generated from Curie catalysis cre1021 and reaction () [Calzone 2008, PMID 18319725]
Downstream: E2F2 activates (+) NCAPD2 by transcription regulation. Generated from Curie catalysis cre1027 and reaction () [Calzone 2008, PMID 18319725]
Downstream: E2F2 activates (+) DHFR by transcription regulation. CDTYPE:UNKNOWN_TRANSITION
CELLDESIGNER_TYPE: TRANSCRIPTIONGenerated from Curie catalysis cre1028 and reaction () [Calzone 2008, PMID 18319725]
Downstream: E2F2 activates (+) CCNB1 by transcription regulation. Generated from Curie catalysis cre1020 and reaction () [Zhu 2004, PMID 15510213] [Calzone 2008, PMID 18319725]
Downstream: E2F2 activates (+) GAB2 by transcription regulation. CDTYPE:UNKNOWN_TRANSITION
CELLDESIGNER_TYPE: TRANSCRIPTIONGenerated from Curie catalysis cre1034 and reaction (re1034) [Calzone 2008, PMID 18319725]
Downstream: E2F2 activates (+) MYC by transcription regulation. CDTYPE:UNKNOWN_TRANSITION
CELLDESIGNER_TYPE: TRANSCRIPTIONGenerated from Curie catalysis cre1039 and reaction (re1039) [Calzone 2008, PMID 18319725]
Downstream: E2F2 activates (+) MYBL2 by transcription regulation. CDTYPE:UNKNOWN_TRANSITION
CELLDESIGNER_TYPE: TRANSCRIPTIONGenerated from Curie catalysis cre1038 and reaction (re1038) [Calzone 2008, PMID 18319725]
Downstream: E2F2 activates (+) ECE1 by transcription regulation. CDTYPE:UNKNOWN_TRANSITION
CELLDESIGNER_TYPE: TRANSCRIPTIONGenerated from Curie catalysis cre1030 and reaction (re1030) [Calzone 2008, PMID 18319725]
Downstream: E2F2 activates (+) BCL2 by transcription regulation. Generated from Curie catalysis cre1017 and reaction () [Calzone 2008, PMID 18319725]
Downstream: E2F2 activates (+) BIRC5 by transcription regulation. Generated from Curie catalysis cre1018 and reaction () [Calzone 2008, PMID 18319725]
Downstream: E2F2 activates (+) CCNA2 by transcription regulation. Generated from Curie catalysis cre1019 and reaction () [Calzone 2008, PMID 18319725]
Downstream: E2F2 activates (+) NPAT by transcription regulation. Generated from Curie catalysis cre1041 and reaction () [Calzone 2008, PMID 18319725]
Downstream: E2F2 activates (+) MCM7 by transcription regulation. Generated from Curie catalysis cre1036 and reaction () [Calzone 2008, PMID 18319725]
Downstream: E2F2 activates (+) CDKN2A by transcription regulation. Generated from Curie catalysis cre1042 and reaction ()
CDKN2A- locus encodes 2 diff proteins: p14ARF, p16INK4 [Parisi T 2002, PMID 11883935] [Calzone 2008, PMID 18319725]
Downstream: E2F2 activates (+) MELK by transcription regulation. Generated from Curie catalysis cre1037 and reaction () [Calzone 2008, PMID 18319725]
Downstream: E2F2 activates (+) PCNA by transcription regulation. Generated from Curie catalysis cre1043 and reaction () [Calzone 2008, PMID 18319725] [Kel AE 2001, PMID 11491305]
Downstream: E2F2 activates (+) PPP1R13B by transcription regulation. Generated from Curie catalysis cre1044 and reaction () [Calzone 2008, PMID 18319725]
Downstream: E2F2 activates (+) EED by transcription regulation. Generated from Curie catalysis cre1032 and reaction () [Bracken 2003, PMID 14532106] [Calzone 2008, PMID 18319725]
Downstream: E2F2 activates (+) EZH2 by transcription regulation. Generated from Curie catalysis cre1033 and reaction () [Calzone 2008, PMID 18319725] [Bracken 2003, PMID 14532106]
Downstream: E2F2 activates (+) GMNN by transcription regulation. Generated from Curie catalysis cre1035 and reaction () [Calzone 2008, PMID 18319725]
Downstream: E2F2 activates (+) MYCN by transcription regulation. Generated from Curie catalysis cre1040 and reaction () [Calzone 2008, PMID 18319725]
Downstream: E2F2 activates (+) E2F1 by transcription regulation. Generated from Curie catalysis cre1029 and reaction () [Calzone 2008, PMID 18319725]
Downstream: E2F2 activates (+) CyclinE* by transcription regulation. Generated from Curie catalysis cre1022 and reaction () [Calzone 2008, PMID 18319725]
Downstream: E2F2 activates (+) MIR20A by transcription regulation [Sylvestre 2007, PMID 17135249]
Downstream: E2F2 activates (+) MIR17HG by transcription regulation [Sylvestre 2007, PMID 17135249]
Interacts with: MCPH1 (IP) [PMID 18660752]; BCAR1 (IP) [PMID 16169070]; RYBP (IP) [PMID 16189514]; TFDP1 (IP) [PMID 16189514]; TFDP2 (IP) [PMID 16189514]; SPIB [PMID 12748276]; ARID3A [PMID 15017387]; RB1 (IP) [PMID 16189514, 17380128]; YY1 (IP) [PMID 16189514]